Organism: Homo sapiens

Regulation collected from pathway and interaction resources:
1. AR (Androgen receptor) regulates transcription of [this gene product] [HTRIdb; PMID 20610535]
2. FOXP3 (Forkhead box protein P3) regulates transcription of [this gene product] [HTRIdb; PMID 20554955]
3. NR1I2 (Nuclear receptor subfamily 1 group I member 2) induces transcription of [this gene product] [HTRI, HTRIdb, DoRothEA confidence D; PMID 19129222]

Intercellular roles and location: intracellular, transmembrane

Target: DPY19L1
Identifier: Q2PZI1
Protein name: Protein C-mannosyl-transferase DPY19L1